DCAF5: innate immunity interactions
Curated in InnateDB. Organism: Homo sapiens.

- CUL4A physically associates with DCAF5 (WDR22) (physical association). anti tag coimmunoprecipitation, epithelial cell, embryonic kidney cell line, PMID 21145461
- GRK5 physically associates with WDR22 (physical association). pull down, epithelial cell, breast adenocarcinoma cell line, PMID 22952844